Reaction: ADP-beta-D-ribose + [Dinitrogen reductase] = a [dinitrogen reductase]-Nomega-alpha-( ADP-D-ribosyl)-L-arginine + H2O
Not balanced or not checked.
Compounds:
- ADP-beta-D-ribose (MNXM1104545; chebi:191409), C15H23N5O14P2, charge 0, SMILES NC1=C2N=CN([C@@H]3O[C@H](COP(=O)(O)OP(=O)(O)OC[C@H]4O[C@@H](O)[C@H](O)[C@@H]4O)[C@@H](O)[C@H]3O)C2=NC=N1
- [Dinitrogen reductase] (MNXM91462; keggC:C03315), C7H13N5O2*2, charge 0, SMILES [*]NC(=O)[C@H](CCCNC(=N)N)NC([*])=O
- a [dinitrogen reductase]-Nomega-alpha-( ADP-D-ribosyl)-L-arginine (MNXM737186; metacycM:ADP-D-ribosyl-nitrogen-reductases), C21H32N9O14P2*2, charge -1, SMILES [*]N[C@@H](CCCNC(=[NH2+])NC[C@H]1O[C@H](OP(=O)([O-])OP(=O)([O-])OC[C@H]2O[C@@H](N3C=NC4=C(N)N=CN=C43)[C@H](O)[C@@H]2O)[C@@H](O)[C@H]1O)C([*])=O
- H2O (WATER; mnx:WATER), H2O, charge 0, SMILES [H]O[H]

The same reaction in each source database:
- MetaCyc: a [dinitrogen reductase]-Nomega-alpha-( ADP-D-ribosyl)-L-arginine + H2O => ADP-D-ribose + a [dinitrogen reductase]-L-arginine

Names: ADP-ribosyl-[dinitrogen reductase] hydrolase
EC numbers: 3.2.2.24 (ADP-ribosyl-[dinitrogen reductase] hydrolase)
Source identifiers: MetaCyc 3.2.2.24-RXN
MetaNetX MNXR148160
